fatty acid oxidation (Butanoate)

Organism: Pseudomonas aeruginosa PAO1
Source: PAMDB

Reactions of these enzymes among the pathway's metabolites:
1. Acetoacetyl-CoA + Coenzyme A => Acetyl-CoA + Succinyl-CoA; enzyme: 3-ketoacyl-CoA thiolase (fadA)

Proteins:
3-ketoacyl-CoA thiolase (fadA, PA3013); Fatty acid oxidation complex subunit alpha (fadB, PA3014)

Metabolites:
Coenzyme A; Acetoacetyl-CoA; NADH; Crotonoyl-CoA; Water; Butyric acid; Hydrogen Ion; Adenosine triphosphate; NAD; Succinyl-CoA; Butyryl-CoA; 3-Hydroxybutyryl-CoA; Acetyl-CoA